Text mining of the figure suggests these Homo sapiens genes: PCSK9, APOB, APOA1

Caption: The results of the present study in patients with CCS are framed according to a possible pathophysiologic diagram where “high HO-1” plasma levels reflect a compensatory response to an unbalanced redox state that stimulates Nrf2 activation and HO-1 production. In this context, a higher oxidative stress is putatively linked to adipocyte and endothelial dysfunction, as well as inflammation, all of which are factors that may contribute to the development of atherosclerosis and predispose to ischemia and myocardial dysfunction. On the other hand, higher oxidative stress may stimulate the Nrf2/HO-1 pathway with a potential protective feedback, causing reduction in cholesterol levels, less vascular remodeling, and improvement of cholesterol efflux. The final effect on coronary artery disease pattern would translate into a more diffuse coronary atherosclerosis, mainly with non-obstructive and calcified plaques, together with higher predisposition to myocardial ischemia and dysfunction.
Paper: Association of Circulating Heme Oxygenase-1, Lipid Profile and Coronary Disease Phenotype in Patients with Chronic Coronary Syndrome. Chiara Caselli, et al. Antioxidants (Basel). 2021 Dec;10(12):2002. PMC8698632, F3
Pathway figure: Association of Circulating Heme Oxygenase-1, Lipid Profile and Coronary Disease Phenotype in Patients with Chronic Coronary Syndrome
